Curated chemical-gene interactions, Comparative Toxicogenomics Database
Organism: Homo sapiens

The compound results in decreased expression of mRNA:
- ADIPOQ, FABP4, LEP, PPARG, SLC2A1, SLC2A4 (PMID 30879083)
- CYP11A1, CYP11B1, CYP17A1, CYP21A2, HSD3B2, STAR (PMID 19733639)
- CYP2D6, CYP2E1, CYP2J2, CYP2U1 (PMID 20035023)
- ARG1, CYP7A1, G6PC1 (PMID 32194361)
- ESR1, ESR2 (PMID 15130599)

The compound results in increased expression of mRNA:
- ANXA10, S100P (PMID 32194361)
- CYP1A1, CYP1B1 (PMID 20035023)
- CYP19A1 (PMID 25233012)
- CYP1A2 (PMID 21784029)
- CYP2B6 (PMID 28058446)
- PPARA (PMID 30879083)

The compound results in decreased activity of protein:
- CYP17A1, CYP21A2, HSD3B2 (PMID 19733639)
- AR (PMID 20821581)
- CYP19A1 (PMID 10806373)
- CYP51A1 (PMID 16989930)
- SRD5A2 (PMID 17218080)

The compound results in increased expression of protein:
- CYP1A1, CYP1A2 (PMID 21784029)
- CYP2B6, CYP3A4 (PMID 33150952)
- CYP1B1 (PMID 20035023)
- S100P (PMID 32194361)

The compound results in increased activity of protein:
- CYP19A1 (PMID 20087668)
- NR1I2 (PMID 16565514)
- RARA (PMID 20143881)

The compound results in decreased expression of protein:
- CYP2C19 (PMID 32194361)
- ESR1 (PMID 15130599)

Interactions in context:
- the compound binds to and results in increased activity of AHR protein (PMID 14636698)
- Dihydrotestosterone inhibits the reaction [the compound results in increased activity of AR protein] (PMID 15064155)
- the compound binds to and results in decreased activity of AR protein (PMID 20438827)
- the compound inhibits the reaction [[6-fluorotestosterone co-treated with Norgestrel] binds to and results in increased activity of AR protein] (PMID 33049310)
- the compound inhibits the reaction [Dihydrotestosterone affects the localization of and results in increased phosphorylation of AR protein] (PMID 25324206)
- the compound inhibits the reaction [Dihydrotestosterone results in increased activity of AR protein] (PMID 26602169)
- the compound inhibits the reaction [Dihydrotestosterone results in increased expression of AR mRNA] (PMID 21310686)
- the compound inhibits the reaction [Metribolone results in increased activity of AR protein] (PMID 18324785)
- [procymidone co-treated with the compound co-treated with vinclozolin] inhibits the reaction [Dihydrotestosterone results in increased activity of AR protein] (PMID 26602169)
- [propiconazole co-treated with the compound co-treated with tebuconazole] inhibits the reaction [Dihydrotestosterone results in increased activity of AR protein] (PMID 26602169)
- [propiconazole co-treated with the compound] inhibits the reaction [Dihydrotestosterone results in increased activity of AR protein] (PMID 26602169)
- [tebuconazole co-treated with the compound] inhibits the reaction [Dihydrotestosterone results in increased activity of AR protein] (PMID 26602169)
- the compound inhibits the reaction [Testosterone results in increased expression of BAX mRNA] (PMID 31152826)
- the compound inhibits the reaction [CGB3 protein results in increased abundance of Testosterone] (PMID 22461451)
- the compound results in decreased expression of and results in decreased activity of CYP17A1 protein (PMID 25324206)
- [the compound co-treated with Chlorpyrifos co-treated with triflusulfuron-methyl] results in increased expression of CYP19A1 mRNA (PMID 25233012)
- [the compound co-treated with epoxiconazole co-treated with cyproconazole] results in increased expression of CYP19A1 mRNA (PMID 25233012)
- 2-methyl-2H-pyrazole-3-carboxylic acid (2-methyl-4-o-tolylazophenyl)amide inhibits the reaction [the compound results in increased expression of CYP1A1 mRNA] (PMID 25233012)
- [NR1I2 protein co-treated with NR1I3 protein co-treated with the compound] results in increased expression of CYP1A1 mRNA (PMID 28058446)
- [NR1I2 protein co-treated with NR1I3 protein] affects the reaction [the compound results in increased expression of CYP2B10 protein] (PMID 28058446)
- [Amiodarone co-treated with Benzoic Acid co-treated with cyproconazole co-treated with flusilazole co-treated with enilconazole co-treated with the compound co-treated with propiconazole co-treated with tebuconazole] results in increased expression of CYP3A4 protein (PMID 34273450)
- Fulvestrant inhibits the reaction [the compound results in decreased expression of ESR1 mRNA] (PMID 15130599)
- the compound binds to and results in increased activity of ESR1 protein (PMID 33049310)
- the compound inhibits the reaction [Estradiol results in decreased expression of ESR1 mRNA] (PMID 15261991)
- Fulvestrant inhibits the reaction [the compound results in decreased expression of ESR2 mRNA] (PMID 15130599)
- the compound binds to and results in increased activity of ESR2 protein (PMID 33049310)
- the compound promotes the reaction [Estradiol results in increased expression of ESR2 mRNA] (PMID 15261991)
- the compound inhibits the reaction [Dihydrotestosterone results in increased secretion of KLK3 protein] (PMID 25324206)
- the compound inhibits the reaction [Testosterone results in increased phosphorylation of MAPK1 protein] (PMID 31152826)
- the compound inhibits the reaction [Testosterone results in increased phosphorylation of MAPK3 protein] (PMID 31152826)
- the compound binds to and results in increased activity of NR1I2 protein (PMID 21115097, 33049310)
- the compound binds to and results in increased activity of PPARG protein (PMID 33049310)
- the compound inhibits the reaction [Testosterone binds to SLC39A9 protein] (PMID 31152826)

Effects on cell and tissue processes:
- the compound inhibits the reaction [Testosterone results in increased apoptotic nuclear changes], in Prostate, Cell Line, Tumor (PMID 31152826)
- the compound affects estrogen metabolic process, in Adrenal Cortex, Cell Line, Tumor (PMID 37551828)
- [the compound affects estrogen metabolic process] which results in decreased abundance of Estradiol, in Adrenal Cortex, Cell Line, Tumor (PMID 37551828)
- the compound results in increased head development, in Head (PMID 31708466)
- the compound results in increased negative regulation of estrogen biosynthetic process, in Adrenal Cortex, Cell Line, Tumor (PMID 29100959, 29501854)
- [the compound results in increased negative regulation of estrogen biosynthetic process] which results in decreased abundance of Estradiol, in Adrenal Cortex, Cell Line, Tumor (PMID 29100959)
- [the compound results in increased negative regulation of estrogen biosynthetic process] which results in decreased secretion of Estradiol, in Adrenal Cortex, Cell Line, Tumor (PMID 29501854)
- the compound results in increased negative regulation of testosterone biosynthetic process, in Adrenal Cortex, Cell Line, Tumor (PMID 29100959, 29501854)
- [the compound results in increased negative regulation of testosterone biosynthetic process] which results in decreased secretion of Testosterone, in Adrenal Cortex, Cell Line, Tumor (PMID 29501854)
- the compound inhibits the reaction [Dihydrotestosterone results in increased positive regulation of cell population proliferation], in Prostate, Cell Line, Tumor (PMID 25324206)
- the compound affects regulation of androgen receptor signaling pathway, in Prostate, Cell Line, Tumor (PMID 25324206)
- the compound affects regulation of steroid biosynthetic process, in Adrenal Cortex, Cell Line, Tumor (PMID 26781511)
- the compound affects testosterone biosynthetic process, in Adrenal Cortex, Cell Line, Tumor (PMID 37551828)
- [the compound affects testosterone biosynthetic process] which results in decreased abundance of Testosterone, in Adrenal Cortex, Cell Line, Tumor (PMID 37551828)
- [Amiodarone co-treated with Benzoic Acid co-treated with cyproconazole co-treated with flusilazole co-treated with enilconazole co-treated with the compound co-treated with propiconazole co-treated with tebuconazole] affects triglyceride metabolic process, in Liver, Cell Line, Tumor (PMID 34273450)
- [[Amiodarone co-treated with Benzoic Acid co-treated with cyproconazole co-treated with flusilazole co-treated with enilconazole co-treated with the compound co-treated with propiconazole co-treated with tebuconazole] affects triglyceride metabolic process] which results in increased abundance of Triglycerides, in Liver, Cell Line, Tumor (PMID 34273450)
- the compound affects triglyceride metabolic process, in Liver, Cell Line, Tumor (PMID 32810590, 34273450)
- [the compound affects triglyceride metabolic process] which results in increased abundance of Triglycerides, in Liver, Cell Line, Tumor (PMID 32810590, 34273450)
- the compound inhibits the reaction [Testosterone results in increased zinc ion import across plasma membrane], in Prostate, Cell Line, Tumor (PMID 31152826)

Compound: prochloraz (MeSH C045362)
